Compound: 4'-Apo-beta,psi-caroten-4'-al
KEGG compound C19892
Also called: beta-Apo-4'-carotenal

## Properties
- Formula: C35H46O
- Exact mass: 482.3549
- Mol weight: 482.74

## Reactions
- Torulene + Oxygen <=> 4'-Apo-beta,psi-caroten-4'-al + 3-Methyl-2-butenal (R09782, EC 1.13.11.59)
- 4'-Apo-beta,psi-caroten-4'-al + NAD+ + H2O <=> Neurosporaxanthin + NADH + H+ (R09783, EC 1.2.1.82)

## Pathways
- Carotenoid biosynthesis (map00906)
- Metabolic pathways (map01100)
- Biosynthesis of secondary metabolites (map01110)

## Cross-references
- PubChem: 135626358
